ethylene dimethanesulfonate
Mus musculus, Comparative Toxicogenomics Database, MeSH C002994

Ethylene dimethanesulfonate results in decreased expression of mRNA:
- Acat1, Acat2, Ahr, Arnt, Bcl2, Casp7, Ccnd1, Cdk6, Cdkn1b, Cyp1b1, Dhcr7, E2f1, Fadd, Fdft1, Fdps, Gstt1, Hmgcr, Hsd17b12, Hsd17b7, Idi1, Lss, Mvd, Mvk, Pmvk, Rb1, Sc5d, Sqle, Stard4, Stard5 (PMID 22711419)

Ethylene dimethanesulfonate results in increased expression of mRNA:
- Apaf1, Bax, Bid, Casp3, Ccne2, Cdkn1a, Chek1, Cycs, Gadd45a, Gsta4, Gsto1, Hmox1, Hsp90aa1, Mdm2, Nqo1, Stard6, Tnfrsf10b, Trp53 (PMID 22711419)
